Pathway: ubiquinone biosynthesis
Organism: Acinetobacter baumannii (strain ACICU)

Class: Cofactor biosynthesis

Member: 3-demethoxyubiquinol 3-hydroxylase, gene coq7 (ACICU_02334), UniProt B2HTV8, EC 1.14.99.60
  a 5-methoxy-2-methyl-3-(all-trans-polyprenyl)benzene-1,4-diol + AH2 + O2 = a 3-demethylubiquinol + A + H2O [RHEA:50908]
  Cofactors: Fe cation
  Location: Cell membrane; Peripheral membrane protein
  Function: Catalyzes the hydroxylation of 2-nonaprenyl-3-methyl-6-methoxy-1,4-benzoquinol during ubiquinone biosynthesis.
  Evidence for the pathway: by sequence model
Member: Ubiquinone biosynthesis O-methyltransferase, gene ubiG (ACICU_00057), UniProt B2I023, EC 2.1.1.222, 2.1.1.64
  a 3-demethylubiquinol + S-adenosyl-L-methionine = a ubiquinol + S-adenosyl-L-homocysteine + H(+) [RHEA:44380]
  a 3-(all-trans-polyprenyl)benzene-1,2-diol + S-adenosyl-L-methionine = a 2-methoxy-6-(all-trans-polyprenyl)phenol + S-adenosyl-L-homocysteine + H(+) [RHEA:31411]
  Evidence for the pathway: by sequence model
